Glycan: (2,6daraHex)1 (Cym)1 (Fuc2Ac3Me)1
KEGG glycan G09299

[Properties]
Mass: 494.5
Composition: (2,6daraHex)1 (Cym)1 (Fuc2Ac3Me)1

[Cross-references]
CCSD
GlyTouCan: G21509MM
JCGGDB: JCGG-STR014622
